A biotransformation pathway from the EAWAG-BBD package
Tetrachloroethene, also known industrially as perchloroethylene (PCE), is a good solvent used to clean machinery, electronic parts, and clothing. It and trichloroethene (TCE) are suspected carcinogens and some of the most abundant environmental pollutants of groundwater in the United States. In some groundwater, they undergo reductive dechlorination catalyzed by anaerobic bacteria that yields vinyl chloride, a potent human carcinogen. Removal by dumping or air stripping is now largely disallowed and this has focused efforts on biological methods of PCE and TCE remediation in soil and water. Aerobic TCE biodegradation pathways are found in the EAWAG-BBD. Anaerobic pathways are less well-understood. Only the first enzyme in this pathway has been isolated; in Dehalospirillum multivorans it also catalyzes the reductive dehalogenation of trichloroethene to cis-1,2-dichloroethene ([http://www.ncbi.nlm.nih.gov/pubmed/8663199|Neumann et al., 1996]). Other organisms implicated in anerobic PCE biodegradation include Sporomusa ovata ([http://www.ncbi.nlm.nih.gov/pubmed/7988892|Terzenbach & Blaut, 1994]), and Dehalobacter restrictus TEA ([http://www.ncbi.nlm.nih.gov/pubmed/9188197|Wild et al., 1996]). Most organisms studied convert trichloroethene to cis-1,2-dichloroethene (DCE); Dehalococcoides ethenogenes 195 is reported to also produce the trans isomer. TCE can be reductively dehalogenated (through both cis and trans DCE) by the CO dehydrogenase from Methanosarcina thermophila ([http://www.ncbi.nlm.nih.gov/pubmed/1526465|Jablonski & Ferry, 1992]). All reactions in Dehalococcoides ethenogenes 195, as well as the name of this organism, are proposed ([http://www.ncbi.nlm.nih.gov/pubmed/9171062|Maymo-Gatell et al., 1997]).

Pathway: Tetrachloroethene (anaerobic) (enviPath, EAWAG-BBD).